Kinetic measurements of one enzymatic reaction
Homo sapiens: unspecific monooxygenase (EC 1.14.14.1), CYP3A4 (P08684). Source: The kinetics of aflatoxin B1 oxidation by human cDNA-expressed and human liver microsomal cytochromes P450 1A2 and 3A4 (PMID 8975785).
  - forward direction; tissue liver; rate law Hill Cooperativity; recombinant; pH 7.6; concentration(Aflatoxin B1) 5e-07 to 0.000512 M, Hill constant(Aflatoxin B1) 0.0036 ± 0.0006 M, Vmax 1.017 ± 0.02667 mol s^-1 mol^-1, Hill coefficient(Aflatoxin B1) 1.7 ± 0.1
  - forward direction; tissue liver; rate law Hill Cooperativity; pH 7.6; Hill coefficient(Aflatoxin B1) 1.6 ± 0.1, concentration(Aflatoxin B1) 5e-07 to 0.000512 M, Vmax 0.2667 ± 0.008333 mol s^-1 mol^-1, Hill constant(Aflatoxin B1) 0.0039 ± 0.0007 M
  - forward direction; tissue liver; rate law Hill Cooperativity; pH 7.6; Hill coefficient(Aflatoxin B1) 1.6 ± 0.1, concentration(Aflatoxin B1) 5e-07 to 0.000512 M, Vmax 0.35 ± 0.008333 mol s^-1 mol^-1, Hill constant(Aflatoxin B1) 0.0035 ± 0.0005 M
  - forward direction; tissue liver; rate law Hill Cooperativity; pH 7.6; Hill constant(Aflatoxin B1) 0.0056 ± 0.0019 M, Vmax 0.25 ± 0.01167 mol s^-1 mol^-1, concentration(Aflatoxin B1) 5e-07 to 0.000512 M, Hill coefficient(Aflatoxin B1) 1.7 ± 0.1
Meleagris gallopavo: unspecific monooxygenase (EC 1.14.14.1). Source: Metabolism of aflatoxin B1 in turkey liver microsomes: the relative roles of cytochromes P450 1A5 and 3A37 (PMID 21616088).
  - forward direction; tissue liver; rate law Hill Cooperativity; pH 7.6, 37 °C; Vmax 0.0345 ± 0.002167 mol s^-1 mol^-1, concentration(unknown compound) 1.6 mg/ml, S_half(Aflatoxin B1) 0.000305 ± 3.3e-05 M, Hill coefficient(Aflatoxin B1) 1.7 ± 0.2, concentration(Aflatoxin B1) 1e-07 to 0.001 M, concentration(NADPH) 0.002 M
Meleagris gallopavo: unspecific monooxygenase (EC 1.14.14.1), CYP3A37 (Q1PCR1). Source: Cloning, expression and functional characterization of cytochrome P450 3A37 from turkey liver with high aflatoxin B1 epoxidation activity (PMID 20707407).
  - forward direction; tissue liver; rate law Hill Cooperativity; recombinant; pH 7.6, 37 °C; concentration(Aflatoxin B1) 1e-07 to 0.001 M, Hill coefficient(Aflatoxin B1) 1.6 ± 0.26, concentration(unknown compound) 7.09e-07 M, Vmax 0.131 ± 0.0125 mol s^-1 mol^-1, S_half(Aflatoxin B1) 0.000302 ± 5.1e-05 M, concentration(NADPH) 0.002 M
Meleagris gallopavo: unspecific monooxygenase (EC 1.14.14.1), CYP3A37 (Q1PCR1). Source: Metabolism of aflatoxin B1 in turkey liver microsomes: the relative roles of cytochromes P450 1A5 and 3A37 (PMID 21616088).
  - forward direction; tissue liver; rate law Hill Cooperativity; pH 7.6, 37 °C; concentration(unknown compound) 1.6 mg/ml, concentration(NADPH) 0.002 M, Hill coefficient(Aflatoxin B1) 1.6 ± 0.2, concentration(Aflatoxin B1) 1e-07 to 0.001 M, Vmax 0.03767 ± 0.002167 mol s^-1 mol^-1, S_half(Aflatoxin B1) 0.000302 ± 3.1e-05 M

Reaction: H+ + NADPH + O2 + Aflatoxin B1 <-> H2O + NADP+ + Aflatoxin Q1 (SABIO-RK)